# Spermidine Biosynthesis I (PW002040)

Organism: Escherichia coli K-12 MG1655
Source: ECMDB

## Proteins
S-adenosylmethionine decarboxylase proenzyme (speD, b0120, P0A7F6); Spermidine synthase (speE, b0121, P09158); Spermidine/putrescine import ATP-binding protein PotA (potA, b1126, P69874); Spermidine/putrescine transport system permease protein potB (potB, b1125, P0AFK4); Spermidine/putrescine transport system permease protein potC (potC, b1124, P0AFK6); Spermidine/putrescine-binding periplasmic protein (potD, b1123, P0AFK9)

## Metabolites
5'-Methylthioadenosine; ADP; Adenosine triphosphate; Carbon dioxide; Decarboxy-SAM; Hydrogen ion; Magnesium; Phosphate; Putrescine; Pyruvic acid; Spermidine; Water

## Reactions of these enzymes among the pathway's metabolites
1. Decarboxy-SAM + Putrescine => 5'-Methylthioadenosine + Spermidine + Hydrogen Ion; enzyme: Spermidine synthase (speE)